2-(4-(quinolin-2-yl-methoxy)phenyl)-2-cyclopentylacetic acid
organism not stated, Comparative Toxicogenomics Database, MeSH C079315

2-(4-(quinolin-2-yl-methoxy)phenyl)-2-cyclopentylacetic acid results in decreased activity of protein:
- ALOX5AP (PMID 16033810)
